Organism: Homo sapiens

Ligands in cell-cell communication lists:
1. CNTN1 (Contactin-1): listed by Cellinker (via LIANA), NicheNet v2
2. ALB (Albumin): listed by ConnectomeDB2025; PMID 16605266
3. SHISA4 (Protein shisa-4): listed by NicheNet v2

Receptor: FCGRT
Protein name: IgG receptor FcRn large subunit p51